Organism: Homo sapiens
General function: Involved in GTP binding
Domains: MMR_HSR1 (PF01926)

## Associated metabolites
Guanosine triphosphate

## Gene Ontology
Component: cell part; intracellular
Function: purine nucleotide binding; gtp binding; guanyl ribonucleotide binding; guanyl nucleotide binding; nucleotide binding; binding

## References
PMID 15489334, PMID 15772651, PMID 9466997

Protein: Putative GTP-binding protein 6 (gene GTPBP6, UniProt O43824, HMDBP08442); also called Pseudoautosomal GTP-binding protein-like